A drug

Properties
Formula: C16H18N2O7S2
Exact mass: 414.0555
Mol weight: 414.46

Efficacy
Antibacterial, Cell wall biosynthesis inhibitor

Targets
penicillin binding protein

Pathways of the targets
Peptidoglycan biosynthesis (ko00550)

Class
Antibacterial
DG01710  beta-Lactam antibiotic
DG01713  Penicillin skeleton group
DG01480  Penicillin
DG01780  Extended spectrum penicillin

This drug is Sulbenicillin (INN).
KEGG drug D08534

Classification
Anatomical Therapeutic Chemical (ATC) classification > J ANTIINFECTIVES FOR SYSTEMIC USE > J01 ANTIBACTERIALS FOR SYSTEMIC USE > J01C BETA-LACTAM ANTIBACTERIALS, PENICILLINS > J01CA Penicillins with extended spectrum > J01CA16 Sulbenicillin
Drug groups > Antibacterial > DG01710  beta-Lactam antibiotic > DG01713  Penicillin skeleton group > DG01480  Penicillin > DG00530  Sulbenicillin
Drug groups > Antibacterial > DG01780  Extended spectrum penicillin > DG00530  Sulbenicillin
Antimicrobials > Antibacterials > Cell wall biosynthesis inhibitor, beta-lactam > Extended spectrum penicillin

Comment
Same as: C11170
ATC code: J01CA16
Chemical structure group: DG00530

Cross-references
CAS: 34779-28-7
PubChem: 96025219
LigandBox: D08534
NIKKAJI: J20.454D
